Organism: Homo sapiens
Source: CORUM
Cell line: HEK293 cells
Purification: two hybrid
Reference: PMID 20650892

Subunits (2):
- NCOR1 (nuclear receptor corepressor 1): Nuclear receptor corepressor 1
- NR3C2 (nuclear receptor subfamily 3 group C member 2): Mineralocorticoid receptor

Complex: NCOR1-NR3C2 complex
NCoR is recruited by the mineralocorticoid receptor (NR3C2; MR) upon aldosterone binding and not upon binding of spironolactone, a steroidal MR antagonist.
Synonyms: NCOR1-MR complex
Functions: nucleus; cellular response to mineralocorticoid stimulus
Drugs: Using mammalian two-hybrid experiments in HEK293 cells, it was shown that spironolactone inhibits the formation of the NCOR1-NR3C2 complex (PMID: 20650892).
